2-Methyl-6-solanyl-1,4-benzoquinol
KEGG compound C17570
Also called: 2-Methyl-6-nonaprenyl-benzene-1,4-diol; 2-Methyl-6-all-trans-nonaprenylbenzene-1,4-diol; 2-Methyl-6-solanesylbenzene-1,4-diol; MSBQ

Properties
  Formula: C52H80O2
  Exact mass: 736.6158
  Mol weight: 737.19

Reactions
  Homogentisate + all-trans-Nonaprenyl diphosphate <=> 2-Methyl-6-solanyl-1,4-benzoquinol + Diphosphate + CO2 (R08782, EC 2.5.1.117)
  S-Adenosyl-L-methionine + 2-Methyl-6-solanyl-1,4-benzoquinol <=> S-Adenosyl-L-homocysteine + Plastoquinol-9 (R10709, EC 2.1.1.295)

Pathways
  Ubiquinone and other terpenoid-quinone biosynthesis (map00130)
  Metabolic pathways (map01100)
  Biosynthesis of secondary metabolites (map01110)
  Biosynthesis of cofactors (map01240)

Modules
  Plastoquinone biosynthesis, homogentisate + solanesyl-PP => plastoquinol (M00933)

Cross-references
  PubChem: 96023915
  ChEBI: 75402
